Reactions of EC class 2.7.12 outside named pathways (BKMS-react)

- dual-specificity kinase (EC 2.7.12.1); mitogen-activated protein kinase kinase (EC 2.7.12.2): ATP + protein tyrosine = ADP + protein tyrosine phosphate
   note: natural substrates
   ids: KEGG R02584; MetaCyc 2.7.10.1-RXN; SABIO-RK 2490; BRENDA BR44293,BR48589,BS398745
- dual-specificity kinase (EC 2.7.12.1); mitogen-activated protein kinase kinase (EC 2.7.12.2): ATP + a [protein]-(L-serine/L-threonine) = ADP + a [protein]-(L-serine/L-threonine) phosphate
   note: natural substrates, protein
   ids: MetaCyc PROTEIN-KINASE-RXN; BRENDA BR44300
- dual-specificity kinase (EC 2.7.12.1): ATP + tau-protein = ADP + O-phospho-tau-protein
   note: natural substrates, protein
   ids: KEGG R03744; MetaCyc TAU-PROTEIN-KINASE-RXN; BRENDA BR47747
- dual-specificity kinase (EC 2.7.12.1); mitogen-activated protein kinase kinase (EC 2.7.12.2): ATP + a protein = ADP + a phosphoprotein
   note: general reaction; natural substrates
   ids: KEGG R00162; SABIO-RK 392; BRENDA BS323335,BS323385
- mitogen-activated protein kinase kinase (EC 2.7.12.2): ATP + MKK4 = ADP + phosphorylated MKK4
   note: natural substrates
   ids: SABIO-RK 15228; BRENDA BS323434
- dual-specificity kinase (EC 2.7.12.1): ATP + [protein]-L-serine = ADP + [protein]-O-phospho-L-serine + H+
   note: natural substrates, protein
   ids: MetaCyc 2.7.12.1-RXN
- mitogen-activated protein kinase kinase (EC 2.7.12.2): ATP + [mitogen-activated protein kinase]-L-threonine = [mitogen-activated protein kinase] L-threonine phosphate + ADP + H+
   note: natural substrates, protein
   ids: MetaCyc 2.7.12.2-RXN
- mitogen-activated protein kinase kinase (EC 2.7.12.2): ATP + [mitogen-activated protein kinase]-L-tyrosine = [mitogen-activated protein kinase] L-tyrosine phosphate + ADP + H+
   note: natural substrates, protein
   ids: MetaCyc RXN-16317
- dual-specificity kinase (EC 2.7.12.1); mitogen-activated protein kinase kinase (EC 2.7.12.2): ATP + casein = ADP + phosphorylated casein
   note: natural substrates, generic
   ids: BRENDA BS323354
- mitogen-activated protein kinase kinase (EC 2.7.12.2): ATP + ERK1 = ADP + phosphorylated ERK1
   note: natural substrates
   ids: BRENDA BS323427
- mitogen-activated protein kinase kinase (EC 2.7.12.2): ATP + JNK = ADP + phosphorylated JNK
   note: natural substrates
   ids: BRENDA BS323422
- mitogen-activated protein kinase kinase (EC 2.7.12.2): ATP + JNK1 = ADP + phosphorylated JNK1
   note: natural substrates
   ids: BRENDA BS323421
- mitogen-activated protein kinase kinase (EC 2.7.12.2): ATP + p38 = ADP + phosphorylated p38
   note: natural substrates
   ids: BRENDA BS391362
- mitogen-activated protein kinase kinase (EC 2.7.12.2): ATP + ERK = ADP + phosphorylated ERK
   note: natural substrates
   ids: BRENDA BS380493
- dual-specificity kinase (EC 2.7.12.1): ATP + STAT3 = ADP + phosphorylated STAT3
   note: natural substrates
   ids: BRENDA BS380545
- dual-specificity kinase (EC 2.7.12.1): ATP + histone H1 = ADP + phosphorylated histone H1
   note: natural substrates
   ids: BRENDA BS323340
- mitogen-activated protein kinase kinase (EC 2.7.12.2): ATP + MAP kinase = ADP + phosphorylated MAP kinase
   note: natural substrates
   ids: BRENDA BS323432
- mitogen-activated protein kinase kinase (EC 2.7.12.2): ATP + p38 = ADP + phospho-p38
   note: natural substrates
   ids: BRENDA BS394772
- dual-specificity kinase (EC 2.7.12.1): ATP + CREB = ADP + phosphorylated CREB
   note: natural substrates
   ids: BRENDA BS378488
- mitogen-activated protein kinase kinase (EC 2.7.12.2): ATP + MAPK = ADP + phosphorylated MAPK
   note: natural substrates
   ids: BRENDA BS378539
- mitogen-activated protein kinase kinase (EC 2.7.12.2): ATP + ERK2 = ADP + phosphorylated ERK2
   note: natural substrates
   ids: BRENDA BS438219
- mitogen-activated protein kinase kinase (EC 2.7.12.2): ATP + p38alpha = ADP + phosphorylated p38alpha
   note: natural substrates
   ids: BRENDA BS438241
- dual-specificity kinase (EC 2.7.12.1): ATP + insulin receptor kinase substrate 1 = ADP + phosphorylated insulin receptor kinase substrate 1
   note: natural substrates
   ids: BRENDA BS380500
- mitogen-activated protein kinase kinase (EC 2.7.12.2): ATP + Smad3 = ADP + phosphorylated Smad3
   note: natural substrates
   ids: BRENDA BS380542
- mitogen-activated protein kinase kinase (EC 2.7.12.2): ATP + ERK = ADP + phospho-ERK
   note: natural substrates
   ids: BRENDA BS394729
- mitogen-activated protein kinase kinase (EC 2.7.12.2): ATP + Janus kinase 2 = ADP + phospho-Janus kinase 2
   note: natural substrates
   ids: BRENDA BS394763
- mitogen-activated protein kinase kinase (EC 2.7.12.2): ATP + JNK = ADP + JNK phosphate
   note: natural substrates
   ids: BRENDA BS394764
- mitogen-activated protein kinase kinase (EC 2.7.12.2): ATP + JNK = ADP + phopsho-JNK
   note: natural substrates
   ids: BRENDA BS394765
- mitogen-activated protein kinase kinase (EC 2.7.12.2): ATP + JNK = ADP + phospho-JNK
   note: natural substrates
   ids: BRENDA BS394766
- mitogen-activated protein kinase kinase (EC 2.7.12.2): ATP + MPK-7 = ADP + phospho-MPK-7
   note: natural substrates
   ids: BRENDA BS394767
- mitogen-activated protein kinase kinase (EC 2.7.12.2): ATP + p38 = ADP + p38 phosphate
   note: natural substrates
   ids: BRENDA BS394771
- mitogen-activated protein kinase kinase (EC 2.7.12.2): ATP + c-Jun N-terminal kinase = ADP + phosphorylated c-Jun N-terminal kinase
   note: natural substrates
   ids: BRENDA BS438210
- dual-specificity kinase (EC 2.7.12.1): ATP + p27 = ADP + phospho-p27
   note: natural substrates
   ids: BRENDA BS398790
- dual-specificity kinase (EC 2.7.12.1): ATP + synaptojanin I = ADP + phosphorylated synaptojanin I
   note: natural substrates
   ids: BRENDA BS400322
- dual-specificity kinase (EC 2.7.12.1): ATP + amphiphysin I = ADP + phosphorylated amphiphysin I
   note: natural substrates, protein
   ids: BRENDA BS407117
- dual-specificity kinase (EC 2.7.12.1): ATP + caspase-9 = ADP + phosphorylated caspase-9
   note: natural substrates, protein
   ids: BRENDA BS407129
- dual-specificity kinase (EC 2.7.12.1): ATP + cyclin L2 = ADP + phosphorylated cyclin L2
   note: natural substrates, protein
   ids: BRENDA BS407133
- dual-specificity kinase (EC 2.7.12.1): ATP + dynamin 1 = ADP + phosphorylated dynamin 1
   note: natural substrates, protein
   ids: BRENDA BS407134
- dual-specificity kinase (EC 2.7.12.1): ATP + dynamin I = ADP + phosphorylated dynamin I
   note: natural substrates, protein
   ids: BRENDA BS407135
- dual-specificity kinase (EC 2.7.12.1): ATP + eIF2Bepsilon = ADP + phosphorylated eIF2Bepsilon
   note: natural substrates, protein
   ids: BRENDA BS407136
- dual-specificity kinase (EC 2.7.12.1): ATP + transcription factor FKHR = ADP + phosphorylated transcription factor FKHR
   note: natural substrates, protein
   ids: BRENDA BS407137
- dual-specificity kinase (EC 2.7.12.1): ATP + Gli1 protein = ADP + phosphorylated Gli1 protein
   note: natural substrates
   ids: BRENDA BS407138
- dual-specificity kinase (EC 2.7.12.1): ATP + microtubule associated protein 1B = ADP + phosphorylated microtubule associated protein 1B
   note: natural substrates
   ids: BRENDA BS407148
- dual-specificity kinase (EC 2.7.12.1): ATP + neurodegeneration-related septin 4 = ADP + phosphorylated neurodegeneration-related septin 4
   note: natural substrates, protein
   ids: BRENDA BS407150
- dual-specificity kinase (EC 2.7.12.1): ATP + NFAT = ADP + phosphorylated NFAT
   note: natural substrates, protein
   ids: BRENDA BS407151
- dual-specificity kinase (EC 2.7.12.1): ATP + Notch protein = ADP + phosphorylated Notch protein
   note: natural substrates
   ids: BRENDA BS407152
- dual-specificity kinase (EC 2.7.12.1): ATP + SF3B1 protein-L-Thr434 = ADP + [SF3B1 protein]-L-Thr434 phosphate
   note: natural substrates
   ids: BRENDA BS407158
- dual-specificity kinase (EC 2.7.12.1): ATP + splicing factor 2 = ADP + phosphorylated splicing factor 2
   note: natural substrates, protein
   ids: BRENDA BS407159
- dual-specificity kinase (EC 2.7.12.1): ATP + splicing factor 3B1 = ADP + phosphorylated splicing factor 3B1
   note: natural substrates, protein
   ids: BRENDA BS407160
- dual-specificity kinase (EC 2.7.12.1): ATP + splicing factor 3 = ADP + phosphorylated splicing factor 3
   note: natural substrates, protein
   ids: BRENDA BS407161
- mitogen-activated protein kinase kinase (EC 2.7.12.2): ATP + MyoD = ADP + phospharylated MyoD
   note: natural substrates
   ids: BRENDA BS438237
- dual-specificity kinase (EC 2.7.12.1): ATP + annexin 1 = ADP + phospho-annexin 1
   note: natural substrates
   ids: BRENDA BS438200
- dual-specificity kinase (EC 2.7.12.1): ATP + annexin 2 = ADP + phospho-annexin 2
   note: natural substrates
   ids: BRENDA BS438201
- dual-specificity kinase (EC 2.7.12.1): ATP + annexin 4 = ADP + phospho-annexin 4
   note: natural substrates
   ids: BRENDA BS438202
- dual-specificity kinase (EC 2.7.12.1): ATP + PRAS40 = ADP + phospho-PRAS40
   note: natural substrates
   ids: BRENDA BS438244
- dual-specificity kinase (EC 2.7.12.1): ATP + RNA binding family protein = ADP + phospho-RNA binding family protein
   note: natural substrates
   ids: BRENDA BS438245
- dual-specificity kinase (EC 2.7.12.1): ATP + S6K1 = ADP + phospho-S6K1
   note: natural substrates
   ids: BRENDA BS438246
- dual-specificity kinase (EC 2.7.12.1): ATP + serine/arginine-rich protein 55 = ADP + phospho-serine/arginine-rich protein 55
   note: natural substrates
   ids: BRENDA BS438248
- dual-specificity kinase (EC 2.7.12.1): ATP + adaptor protein SH2 domain-containing leukocyte protein = ADP + phospho-[adaptor protein SH2 domain-containing leukocyte protein]
   note: natural substrates
   ids: BRENDA BS438199
- dual-specificity kinase (EC 2.7.12.1): ATP + extracellular signal-regulated kinase = ADP + phospho-[extracellular signal-regulated kinase]
   note: natural substrates
   ids: BRENDA BS438223
- dual-specificity kinase (EC 2.7.12.1): ATP + immunglobulin-alpha = ADP + phospho-[immunglobulin-alpha]
   note: natural substrates
   ids: BRENDA BS438228
- dual-specificity kinase (EC 2.7.12.1): ATP + extracellular MAP kinase kinase = ADP + phospho-[MAP kinase kinase]
   note: natural substrates
   ids: BRENDA BS438220
- mitogen-activated protein kinase kinase (EC 2.7.12.2): ATP + BcSak1 = ADP + phosphorylated BcSak1
   note: natural substrates
   ids: BRENDA BS438208
- mitogen-activated protein kinase kinase (EC 2.7.12.2): ATP + ERK1/2 = ADP + phosphorylated ERK1/2
   note: natural substrates
   ids: BRENDA BS438218
- mitogen-activated protein kinase kinase (EC 2.7.12.2): ATP + extracellular regulated kinase 1 = ADP + phosphorylated extracellular regulated kinase 1
   note: natural substrates
   ids: BRENDA BS438221
- mitogen-activated protein kinase kinase (EC 2.7.12.2): ATP + extracellular regulated kinase 2 = ADP + phosphorylated extracellular regulated kinase 2
   note: natural substrates
   ids: BRENDA BS438222
- mitogen-activated protein kinase kinase (EC 2.7.12.2): ATP + GhMPK7 = ADP + phosphorylated GhMPK7
   note: natural substrates
   ids: BRENDA BS438224
- mitogen-activated protein kinase kinase (EC 2.7.12.2): ATP + Pfmap2 = ADP + phosphorylated Pfmap2
   note: natural substrates
   ids: BRENDA BS438243
- mitogen-activated protein kinase kinase (EC 2.7.12.2): ATP + VdHog1 = ADP + phosphorylated VdHog1
   note: natural substrates
   ids: BRENDA BS438255